A drug

[Properties]
  Formula: (C19H18ClF2N3O3)2. 3H2O
  Exact mass: 872.2326
  Mol weight: 873.67

[Efficacy]
  Antibacterial, Nucleic acid biosynthesis inhibitor

[Targets]
  DNA gyrase
  topoisomerase IV

[Class]
  Antibacterial
  DG01550  Quinolone
  DG01549  Fluoroquinolone

Name of this drug: Sitafloxacin (USAN)
KEGG drug D02475
Also called: Sitafloxacin hydrate (JAN)

[Classification]
  Anatomical Therapeutic Chemical (ATC) classification > J ANTIINFECTIVES FOR SYSTEMIC USE > J01 ANTIBACTERIALS FOR SYSTEMIC USE > J01M QUINOLONE ANTIBACTERIALS > J01MA Fluoroquinolones > J01MA21 Sitafloxacin
  Therapeutic category of drugs in Japan > 6  Agents against pathologic organisms and parasites > 62  Chemotherapeutics > 624  Synthetic antibacterials > 6241  Pyridonecarboxylic acids
  Drug groups > Antibacterial > DG01550  Quinolone > DG01549  Fluoroquinolone
  Drug classes > Antibacterial > DG01549  Fluoroquinolone
  Antimicrobials > Antibacterials > Nucleic acid synthesis inhibitor > Fluoroquinolone
  Antimicrobials abbreviations > Antibacterials > Nucleic acid synthesis inhibitor > Fluoroquinolone
  New drug approvals in Japan [br08318.html] > Drugs with new active ingredients
  New drug approvals in the USA, Europe and Japan [br08328.html] > Approval dates by FDA, EMA and PMDA

[Comment]
  Therapeutic category: 6241
  ATC code: J01MA21
  Product: D02475<JP>

[Cross-references]
  CAS: 163253-35-8
  PubChem: 7849530
  LigandBox: D02475
